Organism: Homo sapiens
Source: PhosphoSitePlus regulatory sites

Modified sites with a known effect (5):
- S477 phosphorylation: ADALKLRsPRGSPDG | domain NUC202 | process: cell cycle regulation; carcinogenesis, altered; transcription, altered | PMID 20807815
- K826 sumoylation: ASPPVPAkEEPEELP | function: intracellular localization | note: regulates nucleolar partioning of ribosome biogenesis complex and determines the rate of ribosome formation | PMID 21326211
- Y920 phosphorylation: EEEDEEEyFEEEEEE | function: molecular association, regulation | process: apoptosis, inhibited; cell growth, altered | protein binding: PIK3R1 (induced) | PMID 17194752
- S991 phosphorylation: PALPPPEsPPKVQPE | process: cell cycle regulation; carcinogenesis, altered; transcription, altered | PMID 20807815
- S1033 phosphorylation: LAPEALPsQGEVERE | process: DNA repair, induced; apoptosis, inhibited; transcription, induced; transcription, inhibited | note: modulate levels of E2F1 | PMID 24786831; 25788226

Protein: PELP1 (proline, glutamate and leucine rich protein 1)
Protein type: Nuclear receptor co-regulator; Transcription, coactivator/corepressor
UniProt: Q8IZL8
